One subsystem of González-Domenech2012_MetabolicNetwork_iCG230 (BioModels MODEL1110130001), a genome-scale metabolic model of Blattabacterium cuenoti: 1 reaction and 1 gene.

1. thiamine diphosphokinase, EC 2.7.6.2
   ATP_C10H12N5O13P3 + Thiamin_C12H17N4OS → AMP_C10H12N5O7P + H+_H + Thiamine diphosphate_C12H16N4O7P2S  (cytosol)
   Genes: BPLAN_007
   Evidence: PMID 19880743

Subsystem: Thiamine Metabolism